ACOT11: pathway-derived functional interactions
Reactome functional interaction network. Organism: Homo sapiens.

- ACOT11 is acted on by [activation] PCTP.